Gene cluster studied by experiment.
Organism: Escherichia coli
Genome: AF228498.1, 33-11506
Loci: agaR-kbaZ-agaVWEFAS-kbaY-agaBCDEI
Evidence: RT-PCR
PMID: 10931310

Genes in order:

agaR, 34-843 (-): transcription factor, HTH_DeoR,DBD-SUPERFAMILY + 0043758
kbaZ, 1092-2372 (+): KbaZ
agaV, 2359-2868 (+): transporter, TC 4.A.6.1.4
agaW, 2879-3658 (+): transporter, TC 4.A.6.1.4
agaE, 3648-4526 (+): transporter, TC 4.A.6.1.4
agaF, 4544-4978 (+): transporter, TC 4.A.6.1.16
agaA, 4954-6108 (+): CAZyme, CE9
agaS, 6457-7611 (+): signal transduction protein, SIS,SIS
kbaY, 7624-8484 (+): KbaY
agaB, 8651-9127 (+): transporter, TC 4.A.6.1.5
agaC, 9166-9969 (+): transporter, TC 4.A.6.1.5
agaD, 9959-10750 (+): transporter, TC 4.A.6.1.5
agaI, 10751-11506 (+): AgaI

This is glycosaminoglycan degradation locus of Escherichia coli (PUL0366).